Krt6a (MGI:MGI:1100845)
Organism: Mus musculus
Type: Gene Ontology causal activity model

Annotated activities:
- Krt6a acts causally upstream of or within Wnt signaling pathway [direct assay: PMID 19056892]
- Krt6a acts causally upstream of or within intermediate filament organization [genetic interaction: PMID 15601842]
- Krt6a acts causally upstream of or within morphogenesis of an epithelium [genetic interaction: PMID 15601842]
- Krt6a acts causally upstream of or within keratinization [genetic interaction: PMID 15601842]